EC 3.4.24.56: insulysin (BRENDA) (part 7 of 10)
Reaction: Degradation of insulin, glucagon and other polypeptides. No action on proteins

Protein in Rattus norvegicus: studied in [Duckworth 1990, Becker 1995, Ryan 1983, Brush 1982, Chowdhary 1985, Duckworth 1979, Duckworth 1972, Baskin 1973, Brush 1973, Baskin 1975, Bennett 1994, Werlen 1994, Ebrahim 1991, Rawlings 1991b, Ogawa 1992, Perlman 1993, Authier 1994, McKenzie 1984, Duckworth 1989, Ansorge 1984, Mannor 1984, Brush 1977, Burghen 1972, Brush 1983, Udrisar 2005]; studied in [Song 2005a, Song 2006, Qiu 2006, Cordes 2009, Llovera 2008, Grasso 2009, Bulloj 2008, Bennett 2009, Chou 2009, Hulse 2009, Alper 2009, Noinaj 2012, Song 2010, Cordes 2011, Noinaj 2011]; Wistar strain; rat, Wistar [Camberos 2001]; rat, Sprague-Dawley [Bennett 2000]; rat [Edbauer 2002, Song 2003, Miller 2003, Kurochkin 2001]; Ide (P35559) [Farris 2004, Song 2017]; recombinant enzyme [Yao 2006, Morelli 2005, Song 2004]; exprsssion in Sacchaoromyces cerevisiae [Kim 2005]; healthy and type 2 diabetic GK rats [Hersh 2006]; male Wistar rats [Camberos 2007, Bernstein 2009]; Sprague-Dawley rats [Du 2009]; Sprague-Dawley rat [Du 2010]
Natural substrates and products in Rattus norvegicus: insulin + H2O -> ? (implicated in the process of membrane fusion and cell development) [Becker 1995]; insulin + H2O -> ? (insulin degradation) [Becker 1995]; insulin + H2O -> ? (the enzyme may play a general role in hormone metabolism and cellular regulation) [Becker 1995]; insulin + H2O -> ? (stepwise degradation occurs in vivo, an early step in the process is the cleavage of the B-chain between Tyr16 and Leu17, that renders the molecule susceptible to further degradation by nonspecific proteases) [Duckworth 1979]; insulin + H2O -> ? (seems to be implicated in insulin metabolism to terminate the response of cells to hormone, as well as in other biological functions, including muscle differentiation, regulation of growth factor levels and antigen processing) [Ogawa 1992]; insulin + H2O -> ? (insulin degrading enzyme is unlikely to be the relevant enzyme for endosomal proteolysis of internalized insulin in liver parenchyma) [Authier 1994]; insulin + H2O -> ? (major route of insulin catabolism in body) [Burghen 1972]; amyloid beta peptide 1-40 + H2O -> ? (physiolgical substrate) [Song 2003]; insulin + H2O -> ? (physiolgical substrate) [Song 2003]; enzyme may participate in prostatic and uterine growth [Udrisar 2005]; amyloid beta-peptide 1-40 + H2O -> ? [Song 2006]; beta-endorphin + H2O -> ? [Song 2006]; insulin + H2O -> ? [Song 2006]; amyloid beta-peptide + H2O -> ? (degradation, role for insulysin in regulating amyloid beta peptide levels in the brain) [Hersh 2006]; insulin + H2O -> ? (degradation, type 2 diabetic GK rats exhibit defects in both insulin action and insulin degradation mainly due to mutation H18R and A890V in the insulysin protein) [Hersh 2006]; ATP + H2O -> ADP + phosphate (insulin-binding and degradation are dependent on ATP concentration, however, insulin does not modify the ATPase activity of IDE) [Camberos 2007]; insulin + H2O -> ? (degradation, insulin-binding and degradation are dependent on ATP concentration, however, insulin does not modify the ATPase activity of IDE) [Camberos 2007]; amylin + H2O -> ? (degradation) [Qiu 2006]; amyloid beta-peptide + H2O -> ? (degradation) [Qiu 2006]; insulin + H2O -> ? (degradation, reduced insulin degradation leads to type 2 diabetes, regulation, overview) [Qiu 2006]; hyperinsulinemia is probably elevated through insulin's competition with amyloid beta-peptide for the enzyme, IDE deficiency might be involved in development of Alzheimer's disease, regulation, overview [Qiu 2006]
Natural substrates and products in Rattus norvegicus: InsL3 + H2O -> InsL3 fragments [Bennett 2009]; insulin + H2O -> insulin fragments [Bennett 2009]; relaxin + H2O -> relaxin fragments [Bennett 2009]; relaxin-3 + H2O -> relaxin-3 fragments [Bennett 2009]; amyloid beta + H2O -> amyloid beta peptide fragments [Du 2009, Du 2010]; insulin + H2O -> insulin peptide fragments [Du 2009, Chou 2009, Du 2010, Hulse 2009]; IDE interacts with vimentin and with nestin during mitosis, vimentin binds IDE with a higher affinity than nestin in vitro. The interaction between vimentin and IDE is enhanced by vimentin phosphorylation at Ser55, the interaction between nestin and IDE is phosphorylation-independent. Nestin-mediated disassembly of vimentin IFs generates a structure capable of sequestering and modulating the activity of IDE, overview [Chou 2009]; beta-endorphin + H2O -> gamma-endorphin + ? [Bernstein 2009]; Glucagon + H2O -> ? [Bernstein 2009]; insulin + H2O -> insulin peptide fragments (high specificity) [Bernstein 2009]; insulin-like growth factor I + H2O -> insulin-like growth factor I peptide fragments [Bernstein 2009]; insulin-like growth factor II + H2O -> insulin-like growth factor II peptide fragments [Bernstein 2009]; amyloid beta40 + H2O -> amyloid beta40 peptide fragments [Alper 2009]; insulin + H2O -> insulin peptide fragments (cleavage of the B-chain) [Alper 2009]
Substrates and products in Rattus norvegicus: Insulin + H2O -> Hydrolyzed insulin [Duckworth 1990, Becker 1995, Ryan 1983, Brush 1982, Chowdhary 1985, Duckworth 1972, Baskin 1973, Brush 1973, Baskin 1975, Bennett 1994, Werlen 1994, Ebrahim 1991, Rawlings 1991b, Ogawa 1992, Perlman 1993, Authier 1994, McKenzie 1984, Mannor 1984, Brush 1977, Burghen 1972]; Atrial natriuretic factor + H2O -> ? [Becker 1995]; Glucagon + H2O -> Hydrolyzed glucagon [Becker 1995, Ansorge 1984]; Oxidatively damaged hemoglobin + H2O -> ? [Becker 1995]; Transforming growth factor + H2O -> ? [Becker 1995]; Insulin + H2O -> Hydrolyzed insulin (specific for insulin; product: stepwise degradation occurs in vivo, an early step in the process is the cleavage of the B-chain at Tyr16-Leu17) [Duckworth 1979]; desalanine-insulin + H2O -> ? [Baskin 1973]; desdipeptide-proinsulin + H2O -> ? [Baskin 1973]; desnonapeptide-proinsulin + H2O -> ? [Baskin 1973]; destridecapeptide-proinsulin + H2O -> ? [Baskin 1973]; monoarginine-insulin + H2O -> ? [Baskin 1973]; requirement for optimal substrate activity is the deblocking of the amino end of the A-chain [Baskin 1973]; Porcine proinsulin intermediates + H2O -> ? (cleaved proinsulin, desdipeptide-proinsulin, desnonapeptide-proinsulin, destridecapeptide-proinsulin, desalanine-insulin, monoarginine-insulin and diarginine-proinsulin are degraded at 19.8%, 25.6%, 63.5%, 73.7%, 101.5%, 98% and 98% of the activity of insulin, respectively) [Baskin 1973]; Glucagon + H2O -> Hydrolyzed glucagon (product: appearance of: tyrosine, leucine, lysine, alanine and phenylalanine) [Baskin 1975]; Insulin + H2O -> Hydrolyzed insulin (porcine) [Duckworth 1989]; Insulin + H2O -> Hydrolyzed insulin (Drosophila and rat enzyme cleave the A-chain of intact insulin between residues A13-A14 and A14-A15) [Duckworth 1989]; Insulin + H2O -> Hydrolyzed insulin (bovine) [Ansorge 1984]; human growth hormone is not appreciably degraded [Burghen 1972]; Proinsulin + H2O -> Hydrolyzed proinsulin (15fold greater rate of insulin destruction over that for proinsulin) [Burghen 1972]; Insulin + H2O -> Hydrolyzed insulin (degradation of 4 monoiodoinsulin isomers) [Brush 1983]; Insulin + H2O -> Hydrolyzed insulin (the insulin protease appears to first degrade insulin to multiple products with molecular sizes slightly smaller than insulin and subsequently to small peptides (e.g. containing tyrosine A-19) and amino acids (e.g. tyrosine A-14, B-16 and B-26)) [Brush 1983]; amylin + H2O -> ? [Bennett 2000]
Substrates and products in Rattus norvegicus: beta-amyloid peptide + H2O -> ? [Bennett 2000]; insulin + H2O -> ? [Bennett 2000, Song 2003, Miller 2003, Kurochkin 2001, Song 2005a, Cordes 2009, Cordes 2011, Song 2017]; EGF and insulin C-peptide are no substrates [Bennett 2000]; beta-amyloid precursor protein intracellular domain + H2O -> ? [Edbauer 2002]; 2-amino-benzoyl-GGFLRKAGQ-ethylenediamine-2,4-dinitrophenyl + H2O -> ? [Song 2003]; 2-amino-benzoyl-GGFLRKHGQ-ethylenediamine-2,4-dinitrophenyl + H2O -> ? [Song 2003]; 2-amino-benzoyl-GGFLRKMGQ-ethylenediamine-2,4-dinitrophenyl + H2O -> ? [Song 2003]; amyloid beta peptide + H2O -> ? [Song 2003, Cordes 2009, Cordes 2011]; beta-endorphin + H2O -> ? [Song 2003, Song 2005a, Song 2017]; bradykinin + H2O -> ? [Song 2003, Song 2017]; dynorphin A-17 + H2O -> ? [Song 2003]; dynorphin B-13 + H2O -> ? [Song 2003]; dynorphin B-9 + H2O -> ? [Song 2003]; Insulin B-chain + H2O -> ? [Song 2003]; gamma-endorphin, Leu-Arg, and Leu-enkephalin are not significantly cleaved [Song 2003]; amyloid-beta peptide + H2O -> ? [Miller 2003]; beta-endorphin + H2O -> gamma-endorphin + ? [Miller 2003]; beta-amyloid protein + H2O -> ? [Kurochkin 2001]; amyloid peptide + H2O -> ? (23 amino acid peptide resulting from internal proteolysis of wild-type type 2 transmembrane protein BRI2) [Morelli 2005]; amyloid peptide ABri + H2O -> ? (34 amino acid peptide resulting from internal proteolysis of genetically defect type 2 transmembrane protein BRI2 in patients with familial British dementia. Enzymic degradation of peptide is more efficient with monomeric peptide than with aggregated peptide) [Morelli 2005]; amyloid peptide ADan + H2O -> ? (34 amino acid peptide resulting from internal proteolysis of genetically defect type 2 transmembrane protein BRI2 in patients with familial Danish dementia) [Morelli 2005]; 2-aminobenzoyl-GGFLRKHGQ-(N-(2,4-dinitrophenyl)ethylenediamine) + H2O -> ? [Song 2004, Song 2005a]; amyloid beta-protein + H2O -> ? [Song 2005a]; Abz-GGFLRKHGQ-EDDnp + H2O -> Abz-GGFLR + KHGQ-EDDnp (synthetic fluorogenic substrate) [Song 2006]; amyloid beta-peptide 1-40 + H2O -> ? (76 kDa and 56 kDa fragments of IDE, derived from cleavage with proteinase K, exhibit a low level of catalytic activity but retain the ability to bind the substrate with a similar affinity as the full-length enzyme, and they retain the regulatory cationic binding site that binds ATP) [Song 2006]; beta-endorphin + H2O -> ? (76 kDa and 56 kDa fragments of IDE, derived from cleavage with proteinase K, exhibit a low level of catalytic activity but retain the ability to bind the substrate with a similar affinity as the full-length enzyme, and they retain the regulatory cationic binding site that binds ATP) [Song 2006]
Substrates and products in Rattus norvegicus: insulin + H2O -> ? (76 kDa and 56 kDa fragments of IDE, derived from cleavage with proteinase K, exhibit a low level of catalytic activity but retain the ability to bind the substrate with a similar affinity as the full-length enzyme, and they retain the regulatory cationic binding site that binds ATP) [Song 2006]; amyloid beta-peptide + H2O -> ? (degradation) [Hersh 2006]; insulin + H2O -> ? (degradation) [Hersh 2006, Qiu 2006]; ATP + H2O -> ADP + phosphate (the enzyme contains one ATP binding site per enzyme molecule) [Camberos 2007]; insulin + H2O -> ? (porcine substrate, degradation) [Camberos 2007]; the enzyme is a neutral thiol metalloprotease with the active site sequence HEXXH [Qiu 2006]; insulin + H2O -> ? (investigation of activity of IDE regarding cleavage site's preferentiality upon modification of environmental factors by atmospheric pressure/laser desorption ionization-mass spectrometry. The first insulin fragments produced by IDE are mainly [A (1-13) + B (1-9)], [A (1-14) + B (1-9)] and [A (1-14) + B (1-10)]. A second set of insulin fragments involving the C-terminal residues of the insulin A chain [A (14-21) and A (15-21)] and the fragments B (17-24) and B (17-25) are then produced, confirming a delayed action of IDE on these cleavage sites. A third set of insulin fragments at lower and higher m/z values start to appear soon after and their intensity increases as the intensity of the middle fragments intensity decreases) [Grasso 2009]; InsL3 + H2O -> InsL3 fragments (human substrate, degradation) [Bennett 2009]; insulin + H2O -> insulin fragments (degradation) [Bennett 2009]; relaxin + H2O -> relaxin fragments (procine substrate, degradation) [Bennett 2009]; relaxin-3 + H2O -> relaxin-3 fragments (human substrate, degradation) [Bennett 2009]; peptide V + H2O -> ? (a bradykinin-mimetic fluorogenic peptide substrate V) [Chou 2009]; insulin + H2O -> insulin peptide fragments (IDE uses the size and charge distribution of the catalytic chamber and structural flexibility of the substrates to selectively recognize and degrade insulin) [Hulse 2009]; the substrates often possess disulfide bonds that are involved in enzyme-substrate interactions, e.g. insulin possesses three disulfide bonds. The exosite interaction serves as a molecular tether allowing the proper positioning of the C-terminal end of the substrate to the catalytic site, exosite binding ligands can activate the enzyme, the exosite has regulatory function. Regulatory mechanism, overview. IDE is an allosteric enzyme [Hulse 2009]
Substrates and products in Rattus norvegicus: Abz-GFLRKGVQ-EDDnp + H2O -> ? [Alper 2009]; Abz-SEKKDNYIIKGV-nitroY-OH + H2O -> ? (a substrate based on the polypeptide sequence of the yeast P2 a-factor mating propheromone) [Alper 2009]; Abz-GGFLRKHGQ-EDDnp + H2O -> Abz-GGFLR + KHGQ-EDDnp [Noinaj 2012, Song 2010, Noinaj 2011]; Abz-Gly-Gly-Leu-Arg-Lys-His-Gly-Gln-EDDnp + H2O -> ? [Song 2017]; amyloid beta-peptide(1-40) + H2O -> ? [Song 2017]; angiotensin + H2O -> ? [Song 2017]; dynorphin B9 + H2O -> ? [Song 2017]; Glucagon + H2O -> ? [Song 2017]
Metals and ions in Rattus norvegicus: Ca2+ (chelator-treated enzyme can be reactivated by Ca2+) [Duckworth 1990]; Mn2+ (chelator-treated enzyme can be reactivated by Mn2+) [Duckworth 1990]; Ca2+ (required) [Ryan 1983]; Ca2+ (stimulates cytosolic activity, inhibits particulate activity) [Chowdhary 1985]; Mg2+ (stimulates cytosolic activity, inhibits particulate activity) [Chowdhary 1985]; Ca2+ [Werlen 1994]; Mg2+ (activates) [Werlen 1994, McKenzie 1984]; Mn2+ (zinc and manganese are associated with the enzyme, with approximately 10times more zinc than manganese being present, one or both of these two metals are endogenously associated with this enzyme) [Ebrahim 1991]; Zinc (zinc and manganese are associated with the enzyme, with approximately 10times more zinc than manganese being present, one or both of these two metals are endogenously associated with this enzyme) [Ebrahim 1991]; potential metal ligands [Rawlings 1991b]; Ca2+ (activates (at 1 mM)) [McKenzie 1984]; Mn2+ (reactivates after EDTA inhibition) [McKenzie 1984]; metalloenzyme, removal of the protein-bound metal(s) results in nearly total and irreversible loss of activity [Ansorge 1984]; Mg2+ (addition increases insulin degradation) [Camberos 2001]; Zn2+ (zinc metallopeptidase) [Song 2003]; Zn2+ (zinc metalloprotease) [Miller 2003]; Zn2+ (zinc metallomeptidase) [Kurochkin 2001]; Zn2+ (one Zn2+ bound at the active site, with the zinc-binding motif HXXEH) [Hersh 2006]; Mg2+ (activates at concentration up to 0.05 mM, less active than Mn2+, inhibitory at above 0.05 mM) [Camberos 2007]; Mn2+ (activates, best at 1 mM, preferred divalent cation for both insulin degradation and ATP hydrolysis) [Camberos 2007]; thiol (the enzyme is a neutral thiol metalloprotease requiring both free thiol and divalent cations for activity) [Qiu 2006]; Zn2+ (the enzyme is a neutral thiol metalloprotease requiring both free thiol and divalent cations for activity) [Qiu 2006]; Zn2+ (dependent on) [Bennett 2009, Hulse 2009]; Zn2+ (metallopeptidase) [Bernstein 2009]; Zn2+ [Alper 2009]; NaCl (activates IDE at high concentration) [Noinaj 2012]
Activators (+) in Rattus norvegicus: DTT (stimulates) [Duckworth 1972]; glutathione (stimulates) [Duckworth 1972, McKenzie 1984, Burghen 1972]; Sulfhydryl-dependent enzyme [Duckworth 1972]; mercaptoethanol (stimulates) [McKenzie 1984, Burghen 1972]; amyloid beta-peptide 1-40 [Song 2003]; beta-endorphin [Song 2003]; bradykinin [Song 2003, Song 2010]; dynorphin A-17 [Song 2003]; dynorphin B-13 [Song 2003]; dynorphin B-9 (2.5fold increase in amyloid beta peptide hydrolysis) [Song 2003]; Insulin B chain [Song 2003]; 2',3'-O-(2,4,6-trinitrophenyl)adenosine triphosphate (about 15fold activation, 50% activation at o.0016 mM, activation is inhibited by Mg2+) [Yao 2006]; ADP (inhibition of binding of 2,3-O-(2,4,6-trinitrophenyl)adenosine triphosphate with Ki-value 2.2 mM) [Yao 2006]; ATP (50% activation at 1.4 mM, activation is inhibited by Mg2+. Inhibition of binding of 2,3-O-(2,4,6-trinitrophenyl)adenosine triphosphate with Ki-value 1.3 mM) [Yao 2006]; Triphosphate (inhibition of binding of 2,3-O-(2,4,6-trinitrophenyl)adenosine triphosphate with Ki-value 0.9 mM) [Yao 2006]; ADP (in Tris buffer, activation for substrate 2-aminobenzoyl-GGFLRKHGQ-(N-(2,4-dinitrophenyl)ethylenediamine). Activation in decreasing order: ATP, triphosphate, ADP, AMP) [Song 2004]; AMP (in Tris buffer, activation for substrate 2-aminobenzoyl-GGFLRKHGQ-(N-(2,4-dinitrophenyl)ethylenediamine). Activation in decreasing order: ATP, triphosphate, ADP, AMP) [Song 2004]; ATP (in Tris buffer, up to 20fold activation for substrate 2-aminobenzoyl-GGFLRKHGQ-(N-(2,4-dinitrophenyl)ethylenediamine), noncompetitive activator. Activation in decreasing order: ATP, triphosphate, ADP, AMP. Up to 10fold activation with substrates bradykinin, dynorphin B-9. No activation with substrates insulin or amyloid beta-protein) [Song 2004]; Triphosphate (in Tris buffer, up to 20fold activation for substrate 2-aminobenzoyl-GGFLRKHGQ-(N-(2,4-dinitrophenyl)ethylenediamine), noncompetitive activator. Activation in decreasing order: ATP, triphosphate, ADP, AMP. Up to 10fold activation with substrates bradykinin, dynorphin B-9. No activation with substrates insulin or amyloid beta-protein) [Song 2004]; 2'-O-(2,4,6-trinitrophenyl) adenosine triphosphate (ATP-derivative TNP-ATP) [Song 2006]; 3'-O-(2,4,6-trinitrophenyl) adenosine triphosphate (ATP-derivative TNP-ATP) [Song 2006]; ATP (regulatory cationic binding site, 76 kDa and 56 kDa fragments of IDE, derived from cleavage with proteinase K, retain the ability to bind ATP, 4fold activation at 4 mM of 56 kDa fragment, poor activation of the 76 kDa enzyme fragment, overview) [Song 2006]
Activators (+) in Rattus norvegicus: nestin (insulin degradation activity of IDE is suppressed by about 50% by either nestin or phosphorylated vimentin, while the cleavage of bradykinin-mimetic peptide by IDE is increased 2 to 3fold) [Chou 2009]; phosphorylated vimentin (insulin degradation activity of IDE is suppressed by about 50% by either nestin or phosphorylated vimentin, while the cleavage of bradykinin-mimetic peptide by IDE is increased 2 to 3fold) [Chou 2009]; ATP [Noinaj 2012, Song 2010]; dynorphin B-9 [Song 2010]; Triphosphate [Song 2010]; ATP (40fold activation for wild-type) [Noinaj 2011]; bradykinin (4fold activation for wild-type) [Noinaj 2011]; 1-diphosphoinositol pentakisphosphate (activates, maximal 79.7fold activation) [Song 2017]; 5-diphosphoinositol pentakisphosphate (activates, maximal 94.7fold activation) [Song 2017]; myoinositol 1,2,3,4,5,6-hexakisphosphate (i.e. phytic acid, maximal 72fold activation) [Song 2017]; myoinositol 1,2-bisphosphate (activates, maximal 3.1fold activation) [Song 2017]; myoinositol 1,3,4,5,6-pentakisphosphate (activates, maximal 83.3fold activation) [Song 2017]; myoinositol 1,3,4,5-tetrakisphosphate (activates, maximal 58.6fold activation) [Song 2017]; myoinositol 1,3,5-trisphosphate (activates, maximal 12.9fold activation) [Song 2017]; myoinositol 1,3-bisphosphate (activates, maximal 6.1fold activation) [Song 2017]; myoinositol 1,4,5-trisphosphate (activates, maximal 30.6fold activation) [Song 2017]; myoinositol 3-phosphate (activates, maximal 6.2fold activation) [Song 2017]; myoinositol 4,5-bisphosphate (activates, maximal 13.8fold activation) [Song 2017]
Inhibitors (-) in Rattus norvegicus: sulfhydryl-modifying reagents (Drosophila, human and rat enzyme inhibited, bacterial enzyme not) [Becker 1995]; Natural inhibitor of MW 67000 or 80000-120000 MW (reduces activity reversibly, nonprogressively, and noncompetitively with respect to insulin) [Ryan 1983]; Ca2+ (stimulates cytosolic activity, inhibits particulate activity) [Chowdhary 1985]; Diamide [Chowdhary 1985]; Mg2+ (stimulates cytosolic activity, inhibits particulate activity) [Chowdhary 1985]; not: leupeptin; not: pepstatin [Chowdhary 1985]; Zn2+ (ZnCl2) [Chowdhary 1985]; NEM [Duckworth 1972, Werlen 1994, McKenzie 1984, Burghen 1972, Alper 2009]; p-hydroxymercuribenzoate [Duckworth 1972, McKenzie 1984, Burghen 1972]; Proinsulin [Duckworth 1972]; Inhibitors purified from human serum [Brush 1973]; not: leupeptin [Bennett 1994]; 1,10-phenanthroline [Werlen 1994, Bennett 2000, Hulse 2009, Alper 2009]; Co2+ [Werlen 1994]; Cu2+ [Werlen 1994, McKenzie 1984]; EDTA [Werlen 1994, McKenzie 1984, Ansorge 1984, Camberos 2007, Alper 2009]; Mn2+ [Werlen 1994]; not: bestatine [Werlen 1994]; Ni2+ [Werlen 1994]; Zn2+ [Werlen 1994]; Inhibitor from rat liver homogenate (purification of endogenous inhibitor from rat liver) [Ogawa 1992]; not: the enzyme is inhibited by cysteine protease inhibitors as well as metalloprotease inhibitors [Perlman 1993]; Ag+ [McKenzie 1984]; As3+ [McKenzie 1984]; EGTA [McKenzie 1984, Ansorge 1984]; Inhibitor from rat liver homogenate (low-molecular-weight protein, order of greatest to least activity: pancreas, liver, kidney, testes, adrenal, lung, spleen, diaphragm, heart, muscle, brain, epididymal fad pad, skin) [McKenzie 1984]; Pb4+ [McKenzie 1984]; Sb3+ [McKenzie 1984]; 1,10-phenanthroline (Zn2+, Co2+, Mn2+ and to a smaller extent Cd2+ and Fe2+ are capable of preventing the inhibition) [Ansorge 1984]; bipyridine [Ansorge 1984]; Indole derivatives [Ansorge 1984]; not: antipain; not: bestatine; not: chymostatin; not: elastatinal; not: leupeptin; not: pepstatin; not: phosphoramidon [Ansorge 1984]; SH-group blocking reagents [Ansorge 1984]; 2,6-dichlorophenol-indophenol (uncompetitive) [Brush 1977]; bradykinin (mixed competitive-noncompetitive) [Brush 1977]; not: overview: various amino acid derivatives, small polypeptides, indole and quinoline derivatives, dyes and dye derivatives [Brush 1977]; Quinoline-2-thiol (mixed competitive-noncompetitive) [Brush 1977]; Phenformin [Burghen 1972]; Tolbutamide [Burghen 1972]; adenosine 5'-diphosphate (74% inhibition) [Camberos 2001]
Inhibitors (-) in Rattus norvegicus: adenosine 5'-O-(3thiotriphosphate) (36% inhibition) [Camberos 2001]; ATP [Camberos 2001]; beta-gamma-methyleneadenosine 5'-triphosphate (65% inhibition) [Camberos 2001]; diphosphate (46% inhibition) [Camberos 2001]; guanosine 5'-triphosphate (38% inhibition) [Camberos 2001]; adrenocorticotropic hormone (competitive inhibition of amylin degradation) [Bennett 2000]; amylin (excess amylin inhibits amylin degradation, competitive inhibition) [Bennett 2000]; Aprotinin (22.4% inhibition) [Bennett 2000]; atrialnatriuretic peptide (competitive inhibition of amylin degradation) [Bennett 2000]; bacitracin [Bennett 2000]; EDTA (21% inhibition; 35.7% inhibition) [Bennett 2000]; glucagon (competitive inhibition of amylin degradation) [Bennett 2000]; Insulin (inhibits amylin degradation, excess insulin inhibits insulin degradation) [Bennett 2000]; pepstatin-A, leupeptin, and calpains are ineffective as inhibitors, no competitive inhibition with EGF or insulin C-peptide [Bennett 2000]; N-ethylmaleimide [Bennett 2000]; PMSF (14.4% inhibition) [Bennett 2000]; dynorphin B-9 (inhibitory with insulin as substrate) [Song 2003]; EDTA (0.1 mM, wild-type, 91% residual activity, mutants H112D, H112Q, less than 2.5% residual activity) [Song 2005a]; o-phenanthroline (0.1 mM, wild-type, 73% residual activity, mutants H112D, H112Q, less than 2.5% residual activity) [Song 2005a]; ATP (ATP hydrolysis is a mechanism for reversion of this inhibition, however, insulin does not modify the ATPase activity of IDE) [Camberos 2007]; Li+ (inhibits at 1 mM) [Camberos 2007]; Mg2+ (activates, less active than Mn2+, inhibitory at above 0.05 mM) [Camberos 2007]; orthovanadate (inhibits ATP hydrolysis and insulin degradation) [Camberos 2007]; S-nitroso-N-acetylpenicillamine (nitric oxide donors decrease both insulin and amyloid beta degrading activities of insulysin. Insulin-degrading activity is more sensitive to nitric oxide inhibition than amyloid beta degrading activity. Insulysin-mediated regulation of proteasome activity is affected similarly to insulin-degrading activity. S-nitrosylation of enzyme does not affect the insulin degradation products produced by the enzyme, nor does nitric oxide affect insulin binding to insulysin. Inhibition is noncompetitive) [Cordes 2009]; sodium nitroprusside (nitric oxide donors decrease both insulin and amyloid beta degrading activities of insulysin. Insulin-degrading activity is more sensitive to nitric oxide inhibition than amyloid beta degrading activity. Insulysin-mediated regulation of proteasome activity is affected similarly to insulin-degrading activity. S-nitrosylation of enzyme does not affect the insulin degradation products produced by the enzyme, nor does nitric oxide affect insulin binding to insulysin. Inhibition is noncompetitive) [Cordes 2009]

References:
[Duckworth 1990] Duckworth, W.C.; Hamel, F.G.; Bennett, R.; Ryan, M.P.; Roth, R.A. Human red blood cell insulin-degrading enzyme and rat skeletal muscle insulin protease share antigenic sites and generate identical products from insulin (1990), J. Biol. Chem., 265, 2984-2987.
[Becker 1995] Becker, A.B.; Roth, R.A. Insulysin and pitrilysin: insulin-degrading enzymes of mammals and bacteria (1995), Methods Enzymol., 248, 693-703.
[Ryan 1983] Ryan, M.P.; Duckworth, W.C. Partial characterization of an endogenous inhibitor of a calcium-dependent form of insulin protease (1983), Biochem. Biophys. Res. Commun., 116, 195-203.
[Brush 1982] Brush, J.S.; Nascimento, C.G. Studies of the properties of the insulin protease of rat liver (1982), Biochim. Biophys. Acta, 704, 398-402.
[Chowdhary 1985] Chowdhary, B.K.; Smith, G.D.; Peters, T.J. Subcellular localization and partial characterization of insulin proteolytic activity in rat liver (1985), Biochim. Biophys. Acta, 840, 180-186.
[Duckworth 1979] Duckworth, W.C.; Stentz, F.B.; Heinemann, M.; Kitabchi, A.E. Initial site of insulin cleavage by insulin protease (1979), Proc. Natl. Acad. Sci. USA, 76, 635-639.
[Duckworth 1972] Duckworth, W.C.; Heinemann, M.A.; Kitabchi, A.E. Purification of insulin-specific protease by affinity chromatography (1972), Proc. Natl. Acad. Sci. USA, 69, 3698-3702.
[Baskin 1973] Baskin, F.K.; Kitachi, A.E. Substrate studies for insulin-specific protease (1973), Eur. J. Biochem., 37, 489-496.
[Brush 1973] Brush, J.S.; Shah, R.J. Purification and characterization of inhibitors of insulin specific protease in human serum (1973), Biochem. Biophys. Res. Commun., 53, 894-903.
[Baskin 1975] Baskin, F.K.; Duckworth, W.C.; Kitabchi, A.E. Sites of cleavage of glucagon by insulin-glucagon protease (1975), Biochem. Biophys. Res. Commun., 67, 163-169.
[Bennett 1994] Bennett, R.G.; Hamel, F.G.; Duckworth, W.C. Identification and isolation of a cytosolic proteolytic complex containing insulin degrading enzyme and the multicatalytic proteinase (1994), Biochem. Biophys. Res. Commun., 202, 1047-1053.
[Werlen 1994] Werlen, R.C.; Offord, R.E.; Rose, K. Preparation and characterization of novel substrates of insulin proteinase (EC 3.4.99.45) (1994), Biochem. J., 302, 907-911.
[Ebrahim 1991] Ebrahim, A.; Hamel, F.G.; Bennett, R.G.; Duckworth, W.C. Identification of the metal associated with the insulin degrading enzyme (1991), Biochem. Biophys. Res. Commun., 181, 1398-1406.
[Rawlings 1991b] Rawlings, N.D.; Barrett, A.J. Potential metal ligands in the insulinase superfamily of endopeptidases (1991), Biochem. Soc. Trans., 19, 289S.
[Ogawa 1992] Ogawa, W.; Shii, K.; Yonezawa, K.; Baba, S.; Yokono, K. Affinity purification of insulin-degrading enzyme and its endogenous inhibitor from rat liver (1992), J. Biol. Chem., 267, 1310-1316.
[Perlman 1993] Perlman, R.K.; Gehm, B.D.; Kuo, W.L.; Rosner, M.R. Functional analysis of conserved residues in the active site of insulin-degrading enzyme (1993), J. Biol. Chem., 268, 21538-21544.
[Authier 1994] Authier, F.; Rachubinski, R.A.; Posner, B.I.; Bergeron, J.M. Endosomal proteolysis of insulin by an acidic thiol metalloprotease unrelated to insulin degrading enzyme (1994), J. Biol. Chem., 269, 3010-3016.
[McKenzie 1984] McKenzie, R.A.; Burghen, G.A. Partial purification and characterization of insulin protease and its intracellular inhibitor from rat liver (1984), Arch. Biochem. Biophys., 229, 604-611.
[Duckworth 1989] Duckworth, W.C.; Garcia, J.V.; Liepnieks, J.J.; Hamel, F.G.; Hermodson, M.A.; Frank, B.H.; Rosner, M.R. Drosophila insulin degrading enzyme and rat skeletal muscle insulin protease cleave insulin at similar sites (1989), Biochemistry, 28, 2471-2477.
[Ansorge 1984] Ansorge, S.; Bohley, P.; Kirschke, H.; Langner, J.; Wiederanders, B. The insulin and glucagon degrading proteinase of rat liver: a metal-dependent enzyme (1984), Biomed. Biochim. Acta, 43, 39-46.
[Mannor 1984] Mannor, G.; Movsas, B.; Yalow, R.S. Characterization of insulinase from mammalian and non-mammalian livers (1984), Life Sci., 34, 1341-1345.
[Brush 1977] Brush, J.S. Studies on inhibitors of the insulin protease of rat liver (1977), Biochem. Pharmacol., 26, 2349-2354.
[Burghen 1972] Burghen, G.A.; Kitabchi, A.E.; Brush, J.S. Characterization of a rat liver protease with specificity for insulin (1972), Endocrinology, 91, 633-642.
[Brush 1983] Brush, J.S.; Sonne, O.; Gliemann, J. Degradation of the four monoiodoinsulin isomers by the insulin protease of rat liver (1983), Biochim. Biophys. Acta, 757, 269-273.
[Camberos 2001] Camberos, M.C.; Perez, A.A.; Udrisar, D.P.; Wanderley, M.I.; Cresto, J.C. ATP inhibits insulin-degrading enzyme activity (2001), Exp. Biol. Med., 226, 334-341.
[Bennett 2000] Bennett, R.G.; Duckworth, W.C.; Hamel, F.G. Degradation of amylin by insulin-degrading enzyme (2000), J. Biol. Chem., 275, 36621-36625.
[Edbauer 2002] Edbauer, D.; Willem, M.; Lammich, S.; Steiner, H.; Haass, C. Insulin-degrading enzyme rapidly removes the beta-amyloid precursor protein intracellular domain (AICD) (2002), J. Biol. Chem., 277, 13389-13393.
[Song 2003] Song, E.S.; Juliano, M.A.; Juliano, L.; Hersh, L.B. Substrate activation of insulin-degrading enzyme (insulysin). A potential target for drug development (2003), J. Biol. Chem., 278, 49789-49794.
[Miller 2003] Miller, B.C.; Eckman, E.A.; Sambamurti, K.; Dobbs, N.; Chow, K.M.; Eckman, C.B.; Hersh, L.B.; Thiele, D.L. Amyloid-beta peptide levels in brain are inversely correlated with insulysin activity levels in vivo (2003), Proc. Natl. Acad. Sci. USA, 100, 6221-6226.
[Kurochkin 2001] Kurochkin, I.V. Insulin-degrading enzyme: embarking on amyloid destruction (2001), Trends Biochem. Sci., 26, 421-425.
[Farris 2004] Farris, W.; Mansourian, S.; Leissring, M.A.; Eckman, E.A.; Bertram, L.; Eckman, C.B.; Tanzi, R.E.; Selkoe, D.J. Partial loss-of-function mutations in insulin-degrading enzyme that induce diabetes also impair degradation of amyloid beta-protein (2004), Am. J. Pathol., 164, 1425-1434.
[Yao 2006] Yao, H.; Hersh, L.B. Characterization of the binding of the fluorescent ATP analog TNP-ATP to insulysin (2006), Arch. Biochem. Biophys., 451, 175-181.
[Morelli 2005] Morelli, L.; Llovera, R.E.; Alonso, L.G.; Frangione, B.; de Prat-Gay, G.; Ghiso, J.; Castano, E.M. Insulin-degrading enzyme degrades amyloid peptides associated with British and Danish familial dementia (2005), Biochem. Biophys. Res. Commun., 332, 808-816.
[Udrisar 2005] Udrisar, D.P.; Wanderley, M.I.; Porto, R.C.; Cardoso, C.L.; Barbosa, M.C.; Camberos, M.C.; Cresto, J.C. Androgen- and estrogen-dependent regulation of insulin-degrading enzyme in subcellular fractions of rat prostate and uterus (2005), Exp. Biol. Med., 230, 479-486.
[Song 2004] Song, E.S.; Juliano, M.A.; Juliano, L.; Fried, M.G.; Wagner, S.L.; Hersh, L.B. ATP effects on insulin-degrading enzyme are mediated primarily through its triphosphate moiety (2004), J. Biol. Chem., 279, 54216-54220.
[Song 2005a] Song, E.S.; Daily, A.; Fried, M.G.; Juliano, M.A.; Juliano, L.; Hersh, L.B. Mutation of active site residues of insulin-degrading enzyme alters allosteric interactions (2005), J. Biol. Chem., 280, 17701-17706.
[Kim 2005] Kim, S.; Lapham, A.N.; Freedman, C.G.; Reed, T.L.; Schmidt, W.K. Yeast as a tractable genetic system for functional studies of the insulin-degrading enzyme (2005), J. Biol. Chem., 280, 27481-27490.
[Song 2006] Song, E.S.; Cady, C.; Fried, M.G.; Hersh, L.B. Proteolytic fragments of insulysin (IDE) retain substrate binding but lose allosteric regulation (2006), Biochemistry, 45, 15085-15091.
[Hersh 2006] Hersh, L.B. The insulysin (insulin degrading enzyme) enigma (2006), Cell. Mol. Life Sci., 63, 2432-2434.
[Camberos 2007] Camberos, M.d.; Cresto, J.C. Insulin-degrading enzyme hydrolyzes ATP (2007), Exp. Biol. Med., 232, 281-292.
[Qiu 2006] Qiu, W.Q.; Folstein, M.F. Insulin, insulin-degrading enzyme and amyloid beta-peptide in Alzheimers disease: review and hypothesis (2006), Neurobiol. Aging, 27, 190-198.
[Cordes 2009] Cordes, C.M.; Bennett, R.G.; Siford, G.L.; Hamel, F.G. Nitric oxide inhibits insulin-degrading enzyme activity and function through S-nitrosylation (2009), Biochem. Pharmacol., 77, 1064-1073.
[Llovera 2008] Llovera, R.E.; de Tullio, M.; Alonso, L.G.; Leissring, M.A.; Kaufman, S.B.; Roher, A.E.; de Prat Gay, G.; Morelli, L.; Castano, E.M. The catalytic domain of insulin-degrading enzyme forms a denaturant-resistant complex with amyloid beta peptide: implications for Alzheimer disease pathogenesis (2008), J. Biol. Chem., 283, 17039-17048.
[Grasso 2009] Grasso, G.; Rizzarelli, E.; Spoto, G. The proteolytic activity of insulin-degrading enzyme: a mass spectrometry study (2009), J. Mass Spectrom., 44, 735-741.
[Bulloj 2008] Bulloj, A.; Leal, M.C.; Surace, E.I.; Zhang, X.; Xu, H.; Ledesma, M.D.; Castano, E.M.; Morelli, L. Detergent resistant membrane-associated IDE in brain tissue and cultured cells: relevance to Abeta and insulin degradation (2008), Mol. Neurodegener., 3, 22.
[Bennett 2009] Bennett, R.G.; Heimann, D.G.; Hamel, F.G. Degradation of relaxin family peptides by insulin-degrading enzyme (2009), Ann. N. Y. Acad. Sci., 1160, 38-41.
[Du 2009] Du, J.; Zhang, L.; Liu, S.; Zhang, C.; Huang, X.; Li, J.; Zhao, N.; Wang, Z. PPARgamma transcriptionally regulates the expression of insulin-degrading enzyme in primary neurons (2009), Biochem. Biophys. Res. Commun., 383, 485-490.
[Chou 2009] Chou, Y.H.; Kuo, W.L.; Rosner, M.R.; Tang, W.J.; Goldman, R.D. Structural changes in intermediate filament networks alter the activity of insulin-degrading enzyme (2009), FASEB J., 23, 3734-3742.
[Bernstein 2009] Bernstein, H.G.; Ernst, T.; Lendeckel, U.; Bukowska, A.; Ansorge, S.; Stauch, R.; Have, S.T.; Steiner, J.; Dobrowolny, H.; Bogerts, B. Reduced neuronal expression of insulin-degrading enzyme in the dorsolateral prefrontal cortex of patients with haloperidol-treated, chronic schizophrenia (2009), J. Psychiatr. Res., 43, 1095-1105.
[Du 2010] Du, J.; Zhang, L.; Liu, S.; Wang, Z. Palmitic acid and docosahexaenoic acid opposingly regulate the expression of insulin-degrading enzyme in neurons (2010), Pharmazie, 65, 231-232.
[Hulse 2009] Hulse, R.E.; Ralat, L.A.; Wei-Jen, T. Structure, function, and regulation of insulin-degrading enzyme (2009), Vitam. Horm., 80, 635-648.
[Alper 2009] Alper, B.J.; Rowse, J.W.; Schmidt, W.K. Yeast Ste23p shares functional similarities with mammalian insulin-degrading enzymes (2009), Yeast, 26, 595-610.
[Noinaj 2012] Noinaj, N.; Song, E.S.; Bhasin, S.; Alper, B.J.; Schmidt, W.K.; Hersh, L.B.; Rodgers, D.W. Anion activation site of insulin-degrading enzyme (2012), J. Biol. Chem., 287, 48-57.
[Song 2010] Song, E.; Rodgers, D.; Hersh, L. A monomeric variant of insulin degrading enzyme (IDE) loses its regulatory properties (2010), PLoS ONE, 5, e9719.
[Cordes 2011] Cordes, C.; Bennett, R.; Siford, G.; Hamel, F. Redox regulation of insulin degradation by insulin-degrading enzyme (2011), PLoS ONE, 6, e18138.
[Noinaj 2011] Noinaj, N.; Bhasin, S.K.; Song, E.S.; Scoggin, K.E.; Juliano, M.A.; Juliano, L.; Hersh, L.B.; Rodgers, D.W. Identification of the allosteric regulatory site of insulysin (2011), PLoS ONE, 6, e20864.
[Song 2017] Song, E.S.; Jang, H.; Guo, H.F.; Juliano, M.A.; Juliano, L.; Morris, A.J.; Galperin, E.; Rodgers, D.W.; Hersh, L.B. Inositol phosphates and phosphoinositides activate insulin-degrading enzyme, while phosphoinositides also mediate binding to endosomes (2017), Proc. Natl. Acad. Sci. USA, 114, E2826-E2835 .